Deposition of energy leading to population decline via DNA strand breaks and follicular atresia
Adverse outcome pathway 216, AOP-Wiki. Short name: Deposition of energy leading to population decline via DSB and follicular atresia

Events in order:
1. Molecular initiating event: Deposition of Energy [molecular level]
2. Key event: Increase, DNA strand breaks [molecular level]
3. Key event: Increase, Follicular atresia [organ level]
4. Key event: Decrease, Oogenesis [organ level]
5. Adverse outcome: Reduction, Cumulative fecundity and spawning [individual level]
6. Adverse outcome: Decrease, Population growth rate [population level]

Causal links:
- Deposition of Energy leads to Increase, DNA strand breaks (adjacent, evidence high)
- Increase, DNA strand breaks leads to Increase, Follicular atresia (adjacent)
- Increase, Follicular atresia leads to Decrease, Oogenesis (adjacent)
- Decrease, Oogenesis leads to Reduction, Cumulative fecundity and spawning (adjacent)
- Reduction, Cumulative fecundity and spawning leads to Decrease, Population growth rate (adjacent)

Prototypical stressors: Gamma radiation; Ionizing Radiation

Taxa (evidence): Daphnia magna (moderate)
Life stages: Adult, reproductively mature (moderate)
Sex: Female (high)

Evidence for chemical initiation (Deposition of Energy):
It is well documented that ionizing radiation( (eg. X-rays, gamma, photons, alpha, beta, neutrons, heavy ions) leads to energy deposition on the atoms and molecules of the substrate. Many studies, have demonstrated that the type of radiation and distance from source has an impact on the pattern of energy deposition (Alloni, et al. 2014). High linear energy transfer (LET) radiation has been associated with higher-energy deposits (Liamsuwan et al., 2014) that are more densely-packed and cause more complex effects within the particle track (Hada and Georgakilas, 2008; Okayasu, 2012ab; Lorat et al., 2015; Nikitaki et al., 2016) in comparison to low LET radiation. Parameters such as mean lineal energy, dose mean lineal energy, frequency mean specific energy and dose mean specific energy can impact track structure of the traversed energy into a medium (Friedland et al., 2017). The detection of energy deposition by ionizing radiation can be demonstrated with the use of fluorescent nuclear track detectors (FNTDs). FNTDs used in conjunction with fluorescent microscopy, are able to visualize radiation tracks produced by ionizing radiation (Niklas et al., 2013; Kodaira et al., 2015; Sawakuchi and Akselrod, 2016). In addition, these FNTD chips can quantify the LET of primary and secondary radiation tracks up to 0.47 keV/um (Sawakuchi and Akselrod, 2016). This co-visualization of the radiation tracks and the cell markers enable the mapping of the radiation trajectory to specific cellular compartments, and the identification of accrued damage (Niklas et al., 2013; Kodaira et al., 2015). There are no known chemical initiators or prototypes that can mimic the MIE.

Regulatory relevance (Reduction, Cumulative fecundity and spawning):
Cumulative fecundity is the most apical endpoint considered in the OECD 229 Fish Short Term Reproduction Assay. The OECD 229 assay serves as screening assay for endocrine disruption and associated reproductive impairment (OECD 2012). Fecundity is also an important apical endpoint in the Medaka Extended One Generation Reproduction Test (MEOGRT; OECD Test Guideline 240; OECD 2015).
A variety of fish life cycle tests also include cumulative fecundity as an endpoint (OECD 2008).

Regulatory relevance (Decrease, Population growth rate):
Maintenance of sustainable fish and wildlife populations (i.e., adequate to ensure long-term delivery of valued ecosystem services) is a widely accepted regulatory goal upon which risk assessments and risk management decisions are based.